Organism: Brucella suis biovar 1 (strain 1330)

Sub-pathway: L-histidine from 5-phospho-alpha-D-ribose 1-diphosphate
Step 1 of 9: ATP phosphoribosyltransferase, gene hisG (BRA0189), UniProt Q8FX92, EC 2.4.2.17
  1-(5-phospho-beta-D-ribosyl)-ATP + diphosphate = 5-phospho-alpha-D-ribose 1-diphosphate + ATP [RHEA:18473]
  Location: Cytoplasm
  Function: Catalyzes the condensation of ATP and 5-phosphoribose 1-diphosphate to form N'-(5'-phosphoribosyl)-ATP (PR-ATP). Has a crucial role in the pathway because the rate of histidine biosynthesis seems to be controlled primarily by regulation of HisG enzymatic activity.
  Evidence for the pathway: by sequence model
Step 1 of 9: ATP phosphoribosyltransferase regulatory subunit, gene hisZ (BRA0188), UniProt P64378
  Location: Cytoplasm
  Function: Required for the first step of histidine biosynthesis. May allow the feedback regulation of ATP phosphoribosyltransferase activity by histidine (By similarity).
Step 2 of 9: Phosphoribosyl-ATP pyrophosphatase, gene hisE (BR2086), UniProt P64352, EC 3.6.1.31
  1-(5-phospho-beta-D-ribosyl)-ATP + H2O = 1-(5-phospho-beta-D-ribosyl)-5'-AMP + diphosphate + H(+) [RHEA:22828]
  Location: Cytoplasm
Step 3 of 9: Phosphoribosyl-AMP cyclohydrolase, gene hisI (BR1076), UniProt Q8G0L3, EC 3.5.4.19
  1-(5-phospho-beta-D-ribosyl)-5'-AMP + H2O = 1-(5-phospho-beta-D-ribosyl)-5-[(5-phospho-beta-D-ribosylamino)methylideneamino]imidazole-4-carboxamide [RHEA:20049]
  Cofactors: Mg(2+), Zn(2+)
  Location: Cytoplasm
  Function: Catalyzes the hydrolysis of the adenine ring of phosphoribosyl-AMP.
  Evidence for the pathway: by sequence model
Step 4 of 9: 1-(5-phosphoribosyl)-5-[(5-phosphoribosylamino)methylideneamino] imidazole-4-carboxamide isomerase, gene hisA (BR2084), UniProt Q8FY08, EC 5.3.1.16
  1-(5-phospho-beta-D-ribosyl)-5-[(5-phospho-beta-D-ribosylamino)methylideneamino]imidazole-4-carboxamide = 5-[(5-phospho-1-deoxy-D-ribulos-1-ylimino)methylamino]-1-(5-phospho-beta-D-ribosyl)imidazole-4-carboxamide [RHEA:15469]
  Location: Cytoplasm
  Evidence for the pathway: by sequence model
Step 5 of 9: Imidazole glycerol phosphate synthase subunit HisF, gene hisF (BR2085), UniProt Q8FY07, EC 4.3.2.10
  5-[(5-phospho-1-deoxy-D-ribulos-1-ylimino)methylamino]-1-(5-phospho-beta-D-ribosyl)imidazole-4-carboxamide + L-glutamine = D-erythro-1-(imidazol-4-yl)glycerol 3-phosphate + 5-amino-1-(5-phospho-beta-D-ribosyl)imidazole-4-carboxamide + L-glutamate + H(+) [RHEA:24793]
  Location: Cytoplasm
  Function: IGPS catalyzes the conversion of PRFAR and glutamine to IGP, AICAR and glutamate. The HisF subunit catalyzes the cyclization activity that produces IGP and AICAR from PRFAR using the ammonia provided by the HisH subunit.
  Evidence for the pathway: by sequence model
Step 5 of 9: Imidazole glycerol phosphate synthase subunit HisH, gene hisH (BR2083), UniProt Q8FY09, EC 4.3.2.10, 3.5.1.2
  5-[(5-phospho-1-deoxy-D-ribulos-1-ylimino)methylamino]-1-(5-phospho-beta-D-ribosyl)imidazole-4-carboxamide + L-glutamine = D-erythro-1-(imidazol-4-yl)glycerol 3-phosphate + 5-amino-1-(5-phospho-beta-D-ribosyl)imidazole-4-carboxamide + L-glutamate + H(+) [RHEA:24793]
  L-glutamine + H2O = L-glutamate + NH4(+) [RHEA:15889]
  Location: Cytoplasm
  Function: IGPS catalyzes the conversion of PRFAR and glutamine to IGP, AICAR and glutamate. The HisH subunit catalyzes the hydrolysis of glutamine to glutamate and ammonia as part of the synthesis of IGP and AICAR. The resulting ammonia molecule is channeled to the active site of HisF.
  Evidence for the pathway: by sequence model
Step 6 of 9: Imidazoleglycerol-phosphate dehydratase, gene hisB (BR2081), UniProt P64367, EC 4.2.1.19
  D-erythro-1-(imidazol-4-yl)glycerol 3-phosphate = 3-(imidazol-4-yl)-2-oxopropyl phosphate + H2O [RHEA:11040]
  Location: Cytoplasm
  Evidence for the pathway: by sequence model
Step 7 of 9: Histidinol-phosphate aminotransferase, gene hisC (BR1987), UniProt Q8FY98, EC 2.6.1.9
  L-histidinol phosphate + 2-oxoglutarate = 3-(imidazol-4-yl)-2-oxopropyl phosphate + L-glutamate [RHEA:23744]
  Cofactors: pyridoxal 5'-phosphate
  Evidence for the pathway: by sequence model
Step 9 of 9: Histidinol dehydrogenase, gene hisD (BR0252), UniProt Q8G2R2, EC 1.1.1.23
  L-histidinol + 2 NAD(+) + H2O = L-histidine + 2 NADH + 3 H(+) [RHEA:20641]
  Cofactors: Zn(2+)
  Evidence for the pathway: by sequence model

Pathway: L-histidine biosynthesis (amino-acid biosynthesis) in Brucella suis biovar 1 (strain 1330).
